RNF213 (ring finger protein 213)
Signalling relations curated in SPIKE. Organism: Homo sapiens.

- Interacts with: MCRS1 (IP) [PMID 17353931]